Leukocyte adhesion to vascular endothelial cell mediated by ICAM1 receptor ligand and integrin ITGAM:ITGB2 complex receptor (HUMAN)
Organism: Homo sapiens
Type: Gene Ontology causal activity model
Gene products: ICAM1, ITGAM, ITGB2

Steps, upstream to downstream:
1. receptor ligand activity, enabled by ICAM1 [direct assay: PMID 1980124]
   input: integrin alphaM-beta2 complex [PMID 1980124]
   occurs in: plasma membrane (part of blood vessel endothelial cell) [PMID 3086451, PMID 3340213]
   part of: cell-cell adhesion mediated by integrin (part of leukocyte adhesion to vascular endothelial cell) [PMID 1980124]
   directly positively regulates (+) step 2 (integrin alphaM-beta2 complex cell adhesion receptor activity) [direct assay: PMID 12526797, PMID 3340213]

2. cell adhesion receptor activity, enabled by integrin alphaM-beta2 complex (made of ITGAM, ITGB2) [direct assay: PMID 1980124]
   occurs in: plasma membrane (part of leukocyte) [PMID 16301335, PMID 21193407]
   part of: cell-cell adhesion mediated by integrin (part of leukocyte adhesion to vascular endothelial cell) [PMID 1980124]